Organism: Pseudomonas aeruginosa (strain UCBPP-PA14)

Sub-pathway: L-kynurenine from L-tryptophan
Step 1 of 2: Tryptophan 2,3-dioxygenase, gene kynA (PA14_30750), UniProt Q02N70, EC 1.13.11.11
  L-tryptophan + O2 = N-formyl-L-kynurenine [RHEA:24536]
  Cofactors: heme
  Function: Heme-dependent dioxygenase that catalyzes the oxidative cleavage of the L-tryptophan (L-Trp) pyrrole ring and converts L-tryptophan to N-formyl-L-kynurenine. Catalyzes the oxidative cleavage of the indole moiety.
  Evidence for the pathway: by sequence model
Step 2 of 2: Kynurenine formamidase, gene kynB (PA14_37590), UniProt Q02LM8, EC 3.5.1.9
  N-formyl-L-kynurenine + H2O = L-kynurenine + formate + H(+) [RHEA:13009]
  Cofactors: Zn(2+)
  Evidence for the pathway: by sequence model

Pathway: L-tryptophan degradation via kynurenine pathway (amino-acid degradation) in Pseudomonas aeruginosa (strain UCBPP-PA14).
